Receptor: GPC4
Organism: Homo sapiens
Protein name: Glypican-4

Ligands in cell-cell communication lists:
- FGF2 (Fibroblast growth factor 2): listed by Baccin 2019 (via LIANA), CellTalkDB, Cellinker (via LIANA), ConnectomeDB2025, EMBRACE (via LIANA), LIANA consensus, LRdb, NicheNet v1, NicheNet v2, OmniPath ligrecextra, Ramilowski 2015, connectomeDB2020, iTALK; secreted ligand; inferred from the human pair; literature supported; predicted; growth factor; PMID 11066092
- COL18A1 (Collagen alpha-1(XVIII) chain): listed by Baccin 2019 (via LIANA), CellTalkDB, ConnectomeDB2025, EMBRACE (via LIANA), LIANA consensus, LRdb, NicheNet v2, OmniPath ligrecextra, Ramilowski 2015, connectomeDB2020, iTALK; secreted ligand; inferred from the human pair; literature supported; PMID 11336704
- APOA1 (Apolipoprotein A-I): listed by NicheNet v1; predicted
- BPI (Bactericidal permeability-increasing protein): listed by ConnectomeDB2025; inferred from the human pair; PMID 18055828
- FBRS (Probable fibrosin-1): listed by NicheNet v1; predicted
- FGFRL1 (Fibroblast growth factor receptor-like 1): listed by NicheNet v2
- LRRTM4 (Leucine-rich repeat transmembrane neuronal protein 4): listed by ConnectomeDB2025; inferred from the human pair; PMID 23911103
- WNT3A (Protein Wnt-3a): listed by NicheNet v1; predicted
- WNT5A (Protein Wnt-5a): listed by NicheNet v1; predicted